Binding of (ant)agonist to liver X receptor leads to Altered, cholesterol metabolism
Key event relationship 3187, AOP-Wiki
Upstream event: Binding of (ant)agonist to liver X receptor
Downstream event: Altered, cholesterol metabolism

Part of:
- Reduced oligodendrocyte differentiation during neurodevelopment leading to impaired learning and memory (AOP 525)